FLT3 (fms-related tyrosine kinase 3)
Signalling relations curated in SPIKE. Organism: Homo sapiens.

- Member of: RTKs (family)
- Upstream: FLT3LG activates (+) FLT3 by physical interaction [Lyman 1993, PMID 7505204] [Graddis 1998, PMID 9651358]
- Downstream: FLT3 activates (+) GRB2 by physical interaction [Zhang 1999, PMID 10080542]
- Interacts with: STK10 [PMID 18239682]; GRB2 [PMID 10080542]